A lipid-related gene of Arabidopsis thaliana (LIPID MAPS Proteome Database).

Summary: Encodes an apparent ATPase similar to yeast and human protein required for peroxisomal biogenesis. May facilitate recycling of PEX5, the peroxisomal matrix protein receptor, and thereby promote peroxisomal matrix protein import.
Function: Involved in peroxisomal-targeting signal one (PTS1) and peroxisomal-targeting signal two (PTS2) protein import. Required for jasmonate biosynthesis. Necessary for the developmental elimination of obsolete peroxisome matix proteins. May form heteromeric AAA ATPase complexes required for the import of proteins. May be involved in PEX5 recycling. {ECO:0000269 PubMed:14745029, ECO:0000269 PubMed:17478547, ECO:0000269 PubMed:17544464, ECO:0000269 PubMed:19246395, ECO:0000269 PubMed:20969679}.
Similarity: Belongs to the AAA ATPase family. {ECO:0000305}.
Subcellular Location: Cytoplasm {ECO:0000250}.
Subunit: May form a AAA complex with PEX1. {ECO:0000250}.
KEGG pathways: Peroxisome
GO function: ATP binding (IEA)
GO process: fatty acid beta-oxidation (IMP); protein import into peroxisome matrix (IMP)
GO component: cytoplasm (IEA)
Domains: AAA+ ATPase domain; ATPase, AAA-type, conserved site; ATPase, AAA-type, core; P-loop containing nucleoside triphosphate hydrolase

This is PEX6, peroxisome biogenesis protein 6 (Arabidopsis thaliana).